Organism: Mus musculus
Source: miRTarBase
Content: experimentally tested microRNA to target interactions; genes are those of the organism named

Repressed targets with strong evidence (1):
- Smad7 (SMAD family member 7): Luciferase reporter assay, qRT-PCR, Western blot; PMID 27444321

microRNA: mmu-miR-877-3p
